MNXR195909: reaction in the MetaNetX namespace

Reaction: Lochnerinine (MNXM1365942) = (-)-tabersonine (MNXM728250)
Not balanced or not checked.

The same reaction in each source database:
- KEGG R05886: Tabersonine <=> Lochnerinine
